Wu2017 - Murine Bevacizumab PK model (BioModels MODEL2003030003)

  This is the first report evaluating the use of fluorescent imaging to determine the pharmacokinetics, lymphatic uptake, and bioavailability of a near-infrared dye-labeled antibody conjugate. Model is encoded by Matthew Roberts and submitted to BioModels by Krishna Tiwari  
Publication: Pharmacokinetics, lymph node uptake, and mechanistic PK model of near-infrared dye-labeled bevacizumab after IV and SC administration in mice. | Wu F, Tamhane M, Morris ME | The AAPS journal , 6/ 2012 , Volume 14 , Issue 2 , pages: 252-261 , PubMed ID: 22391791 | Department of Pharmaceutical Sciences, University at Buffalo, State University of New York, Amherst, New York 14260, USA. | Our objective was to determine the pharmacokinetics, bioavailability and lymph node uptake of the monoclonal antibody bevacizumab, labeled with the near-infrared (IR) dye 800CW, after intravenous (IV) and subcutaneous (SC) administration in mice. Fluorescence imaging and enzyme-linked immunosorbent assay (ELISA) assays were developed and validated to measure the concentration of bevacizumab in plasma. The bevacizumab-IRDye conjugate remained predominantly intact in plasma and in lymph node homogenate samples over a 24-h period, as determined by sodium dodecyl sulfate polyacrylamide gel electrophoresis and size exclusion chromatography. The plasma concentration vs. time plots obtained by fluorescence and ELISA measurements were similar; however, unlike ELISA, fluorescent imaging was only able to quantitate concentrations for 24 h after administration. At a low dose of 0.45 mg/kg, the plasma clearance of bevacizumab was 6.96 mL/h/kg after IV administration; this clearance is higher than that reported after higher doses. Half-lives of bevacizumab after SC and IV administration were 4.6 and 3.9 days, respectively. After SC administration, bevacizumab-IRDye800CW was present in the axillary lymph nodes that drain the SC site; lymph node uptake of bevacizumab-IRDye 800CW was negligible after IV administration. Bevacizumab exhibited complete bioavailability after SC administration. Using a compartmental pharmacokinetic model, the fraction absorbed through the lymphatics after SC administration was estimated to be about 1%. This is the first report evaluating the use of fluorescent imaging to determine the pharmacokinetics, lymphatic uptake, and bioavailability of a near-infrared dye-labeled antibody conjugate.

Format: SBML (L2V4)

Annotations: isDescribedBy (1 statement); PubMed 22391791; hasProperty (1 statement); Mathematical Modelling Ontology Ordinary differential equation model